APL2 (SGD:S000001618)
Organism: Saccharomyces cerevisiae S288C
Type: Gene Ontology causal activity model

Annotated activities:
- APL2 has clathrin binding [direct assay: PMID 10564262]
- APL2 acts in Golgi to vacuole transport [mutant phenotype: PMID 17003107]
Other statements:
- APL2 (located in cytosol) [high throughput direct assay: PMID 26928762]
- APL2 (part of AP-1 adaptor complex) [direct assay: PMID 10564262]